Pathway figure: Proposed pathways that regulate spine density and that are affected by AB oligomers, based on the results of this study
Paper: Natural Oligomers of the Alzheimer Amyloid-β Protein Induce Reversible Synapse Loss by Modulating an NMDA-Type Glutamate Receptor-Dependent Signaling Pathway. Ganesh M. Shankar, et al. J Neurosci. 2007 Mar 14;27(11):2866-2875. PMC6672572, Figure 7

Caption: Proposed pathways that regulate spine density and that are affected by Aβ oligomers, based on the results of this study. Ca influx through synaptic NMDARs can activate at least two pathways that regulate spine density. On the left side, high levels of Ca accumulation, such as those reached during tetanic or suprathreshold synaptic stimulation, induce LTP via a calcium/calmodulin-dependent protein kinase II (CAMKII)-dependent pathway (for review, see ). LTP-inducing stimuli also trigger enlargement of dendritic spines and growth of new spines in a NMDAR- and CAMKII-dependent manner (; ; ; ; ). Introduction of active CAMKII in neurons is sufficient to induce new spine growth (). In the right side pathway, low levels of Ca accumulation, such as those reached during low-frequency subthreshold stimulation, induce LTD through a calcineurin-dependent pathway (for review, see ). LTD-inducing stimuli also lead to spine shrinkage via an NMDAR/calcineurin/cofilin-dependent pathway and spine retraction through an NMDAR-dependent pathway (; ). The calcineurin and cofilin dependence of LTD-associated spine retraction have not been examined. In this model, full block of NMDARs interrupts both pathways leading to no net spine loss. Partial block of NMDARs favors activation of the right side pathway, LTD induction, and loss of spines. In addition, multiple factors (‘A,’ ‘B,’ ‘C,’ and ‘D’) act independently of NMDARs, CAMKII, and calcineurin to regulate cofilin and spine density. We find that soluble Aβ oligomers decrease spine density in an NMDAR/calcineurin/cofilin-dependent manner, consistent with activation of the pathway shown on the right. Aβ oligomers reduce NMDAR-dependent Ca transients, possibly shifting stimuli that normally activate the left pathway to instead activate those on the right. This might occur through direct interaction of Aβ with NMDARs or by first activating unknown factors (‘X’) that may lead to inhibition of NMDAR-mediated synaptic Ca influx. Aβ may also facilitate NMDAR-dependent activation of calcineurin via additional pathways. The blue lines indicate levels at which soluble Aβ oligomers may modulate the pathway, and the red lines indicate elements of the pathway tested in this study.
